Chlorfenethol
KEGG compound C19023

Properties
- Formula: C14H12Cl2O
- Exact mass: 266.0265
- Mol weight: 267.15

Classification
- Pesticides > Obsolete pesticides > Insecticides > Acaricides

Cross-references
- CAS: 80-06-8
- PubChem: 124489695
- ChEBI: 82154
